Relations of Homo sapiens PTPRN2 in HumanCyc, through Pathway Commons
Pathway Commons derived these pairs by rule from the database's reactions. Any PMIDs belong to those reactions, and may not test the pair.

PTPRN2 catalyses a step that precedes the step catalysed by SELENOO [PMID 30270044]; TPST1 [PMID 9501187]; TPST2.